Target: SLC39A5
Organism: Homo sapiens
Identifier: Q6ZMH5
Protein name: Zinc transporter ZIP5

Regulation collected from pathway and interaction resources:
1. AR (Androgen receptor) regulates transcription of SLC39A5 [HTRIdb; PMID 20610535]

Intercellular roles and location: cell surface, intracellular, plasma membrane, receptor, transmembrane, transporter